Kinetic measurements of one enzymatic reaction
Rattus norvegicus:
  - forward direction; rate law Michaelis-Menten; pH 7.4, 37 °C; concentration(unknown compound) 0.2336 mg/ml, Km(CMP-N-glycoloylneuraminate) 1.05e-06 ± 4e-07 M, Vmax 1.017e-09 ± 9.667e-11 mol s^-1 g^-1, concentration(CMP-N-glycoloylneuraminate) 0 to 2e-05 M

Reaction: CMP-N-glycoloylneuraminate <-> CMP-N-glycoloylneuraminate (SABIO-RK)